Ortholog: glucose PTS system EIICB or EIICBA component
KEGG ortholog K02779
Symbol: ptsG
EC: 2.7.1.199

[Reactions catalysed]
* Protein N(pi)-phospho-L-histidine + D-Glucose <=> Protein histidine + alpha-D-Glucose 6-phosphate (R02738)

[Pathways]
* Glycolysis / Gluconeogenesis (map00010)
* Amino sugar and nucleotide sugar metabolism (map00520)
* Metabolic pathways (map01100)
* Phosphotransferase system (PTS) (map02060)
* Biofilm formation - Vibrio cholerae (map05111)

[Functional classification]
* KEGG Orthology (KO) > Brite Hierarchies > Protein families: signaling and cellular processes > Transporters
* Enzymes > 2. Transferases > 2.7  Transferring phosphorus-containing groups > 2.7.1  Phosphotransferases with an alcohol group as acceptor > 2.7.1.199  protein-Npi-phosphohistidine---D-glucose phosphotransferase
* Transporters > Phosphotransferase system (PTS) > Enzyme II > Glucose-specific II component

[Genes in model organisms]
* Escherichia coli K-12 MG1655: ptsG

[Cross-references]
* COG: COG1263 COG1264 COG2190
* GO: 0005355 0008982 0090564
* TC: 4.A.1.1.1

[References]
* Erni B and Zanolari B. Glucose-permease of the bacterial phosphotransferase system. Gene cloning, overproduction, and amino acid sequence of enzyme IIGlc. J Biol Chem 261:16398-403 (1986) PMID:3023349
